Caption: Schematic representation of regulatory genes and the antibiotic biosynthetic clusters for oxytetracycline (otc) and rimocidin (rim) in ATCC 10970. Genes encoding transcriptional activators and repressors are labelled with a plus (+) and minus (−) sign, respectively. The resistance genes otrA and otrB are denoted with solid green pentagons (labelled A and B, respectively). Experimentally characterized regulatory genes are denoted with solid red pentagons and corresponding gene names. Their protein products are denoted with red empty triangles pointing towards target genes within the clusters or towards the entire cluster when specific targets are unknown. The following is also shown: direct promoter regulation (solid lines), cascade pathway (dashed line with a double slash), pathways for which the involvement of intermediate regulators is unclear (dashed lines), activation (red bold triangles), and repression (inverted ’T’ symbols). The asterisk marks two regulatory elements (two-component systems, TCSs) that control the expression of the same genes within the OTC cluster
Paper: Modulating Complex Secondary Metabolism in Streptomyces rimosus by Targeted Genome Engineering. Martina Avbelj, et al. Food Technol Biotechnol. 2026 Feb 15;64(1). PMC13098539, F7
Pathway figure: Regulatory genes and the antibiotic biosynthetic clusters for oxytetracycline (otc) and rimocidin (rim) in ATCC 10970
